MNXR155473: 2, 3-Dihydro-1H-Indole-5, 6-Dione Tautomerization

Reaction: 5,6-dihydroxyindole = dopaminechrome
Mass and charge balanced.

The same reaction in each source database:
- BiGG DACT (2, 3-Dihydro-1H-Indole-5, 6-Dione Tautomerization): Dopaminochrome = 2,3-Dihydro-1H-Indole-5,6-Dione
- Rhea 70199: dopaminechrome = 5,6-dihydroxyindole
- VMH DACT: 2,3-Dihydro-1H-Indole-5,6-Dione => dopaminochrome
